Pathway figure: Schematic model
Paper: S1PR3 is essential for phosphorylated fingolimod to protect astrocytes against oxygen‐glucose deprivation‐induced neuroinflammation via inhibiting TLR2/4‐NFκB signalling. Yin‐Feng Dong, et al. J Cell Mol Med. 2018 Jun;22(6):3159-3166. PMC5980137, F5
Possible Homo sapiens genes, matched automatically to the figure's text: PIK3R4, PIK3R6, PIK3CG, PIK3CA, NFKB1, PIK3R5, PIK3CD, HMGB1, TNF, PIK3CB, PIK3R3

Caption: Schematic model. FTY720 depends on S1PR3 to protect astrocytes against oxygen‐glucose deprivation (OGD)‐induced neuroinflammation via inhibiting TLR2/4‐PI3K‐NFκB signalling pathway
